Target: CCDC107
Organism: Homo sapiens
Identifier: Q8WV48
Protein name: Coiled-coil domain-containing protein 107

Regulation collected from pathway and interaction resources:
E2F4 (Transcription factor E2F4) regulates transcription of CCDC107 [HTRIdb; PMID 17531812]
Binding partners, no direction known: UBQLN4 [HPRD, SPIKE; PMID 16713569, 17145710]

Intercellular roles and location: intracellular, transmembrane